Reaction: 1,2-Diacyl-sn-glycerol(16:0/20:5(5Z,8Z,11Z,14Z,17Z)) + Phosphatidylcholine(14:0/20:5(5Z,8Z,11Z,14Z,17Z)) = 1-14:0-2-lysophosphatidylcholine + Triacylglycerol (16:0/20:5(5Z,8Z,11Z,14Z,17Z)/20:5(5Z,8Z,11Z,14Z,17Z))
Not balanced or not checked.
Compounds:
- 1,2-Diacyl-sn-glycerol(16:0/20:5(5Z,8Z,11Z,14Z,17Z)) (MNXM1091517; biggM:12dgr160205n3)
- Phosphatidylcholine(14:0/20:5(5Z,8Z,11Z,14Z,17Z)) (MNXM1093714; biggM:pc140205n3)
- 1-14:0-2-lysophosphatidylcholine (MNXM1091648; biggM:1agpc140)
- Triacylglycerol (16:0/20:5(5Z,8Z,11Z,14Z,17Z)/20:5(5Z,8Z,11Z,14Z,17Z)) (MNXM1094184; biggM:tag160205n3205n3)

The same reaction in each source database:
- BiGG: 1-14:0-2-lysophosphatidylcholine + Triacylglycerol (16:0/20:5(5Z,8Z,11Z,14Z,17Z)/20:5(5Z,8Z,11Z,14Z,17Z)) = 1,2-Diacyl-sn-glycerol(16:0/20:5(5Z,8Z,11Z,14Z,17Z)) + Phosphatidylcholine(14:0/20:5(5Z,8Z,11Z,14Z,17Z))

Names: Phospholipid: diacylglycerol acyltransferase (16:0/20:5(5Z,8Z,11Z,14Z,17Z)/20:5(5Z,8Z,11Z,14Z,17Z))

Source identifiers: BiGG PLDAGAT_PALM_EPA_EPA_PC_1_c
MetaNetX MNXR161916
